Compound: (4E)-2-Oxohexenoic acid
KEGG compound C06761
Also called: 2-Oxohex-trans-4-enoate

Properties
* Formula: C6H8O3
* Exact mass: 128.0473
* Mol weight: 128.13

Reactions
* 2-Hydroxy-5-methyl-cis,cis-muconic semialdehyde + H2O <=> Formate + (4E)-2-Oxohexenoic acid (R05296, EC 3.7.1.9)
* (4E)-2-Oxohexenoic acid + H2O <=> 4-Hydroxy-2-oxohexanoic acid (R05297, EC 4.2.1.80)

Classification
* Lipids > FA  Fatty acyls > FA01 Fatty Acids and Conjugates > FA0106 Oxo fatty acids

Cross-references
* PubChem: 8981
* ChEBI: 28998
* LIPIDMAPS: LMFA01060174
* J-GLOBAL: J2.361.757I
